MNXR164584: reaction in the MetaNetX namespace

Reaction: ATP + an L-glutamyl-[tRNAGlu] = ADP + a 5-phosphooxy-L-glutamyl-[tRNAGln]
Not balanced or not checked.

The same reaction in each source database:
- MetaCyc RXN-20082: ATP + an L-glutamyl-[tRNAGln] => a 5-phosphooxy-L-glutamyl-[tRNAGln] + ADP
